Pathway analysis on differentially expressed genes
Genome-wide gene expression profiling of the Angelman syndrome mice with Ube3a mutation. Daren Low, et al. Eur J Hum Genet. 2010 Nov;18(11):1228-1235. PMC2987484, F1

Pathway analysis on differentially expressed genes. (a) Network 1 is associated with cell signaling and involves 15 of our reported differentially expressed genes (in bold). Representative genes such as Fgf7 and Nr4a2 are qRT-PCR validated, which are up- and downregulated in the Ube3am−/p+ mice, respectively. (b) Network 2 is associated with nervous system development and involves 12 of our reported microarray hits. Epha6 and Slc5a7 in this network are qRT-PCR validated showing both downregulations in the Ube3am−/p+ mice. (c) Network 3 is associated with cell death and involves 11 genes, such as Glra1 and Mc1r. Both are down-regulated in the Ube3am−/p+ mice and validated using qRT-PCR.

Text mining of the figure suggests these Homo sapiens genes: CHRM3, DRD2, CCKBR, HTR2A, MAG, PGF, PCSK1, SPRY4, TAC1, SLIT2, SPP1, SST, EFNA1, CDC42EP4, BACE2, APP, FMO2, FYN, MPHOSPH6, MAK, LIMK1, NEFH, MEIS2, PTP4A2, RPL21, S100A2, PTPN5, USP24, SMARCA4, UCHL1, TACSTD2, THOP1, STK32C, GPX7, GSTK1, GPX5, GPR3, MGMT, MME, PDE1B, PCDH7, TNF, RAB15
